Relations between molecules in a Homo sapiens pathway from INOH.
Pathway Commons derived these pairs by rule from the database's reactions. Any PMIDs belong to those reactions, and may not test the pair. Where INOH names a whole class, such as kinases, every member is listed, tested or not.

Each of acetoacetyl-CoA, coenzyme A, acetyl-CoA is consumed under control of ACAT1, ACAT2.
Each of acetoacetyl-CoA, coenzyme A is used to produce acetyl-CoA.
acetyl-CoA is used to produce acetoacetyl-CoA, coenzyme A.
Each of ACAT1, ACAT2 controls production of acetoacetyl-CoA, acetyl-CoA, coenzyme A.
acetoacetyl-CoA reacts with coenzyme A.

Genes (2): ACAT1, ACAT2
Small molecules (3): acetoacetyl-CoA; acetyl-CoA; coenzyme A

Pathway: 2 Acetyl-CoA = CoA + Acetoacetyl-CoA ( Tryptophan degradation )